Organism: Pseudomonas aeruginosa PAO1
Location: Cytoplasmic
General function: protein secretion by the type III secretion system, pathogenesis

Protein: type III export protein PscH (pscH, PA1721)